MNXR161268: Phospholipid: diacylglycerol acyltransferase (16:1(9Z)/20:5(5Z,8Z,11Z,14Z,17Z)/20:5(5Z,8Z,11Z,14Z,17Z))

Reaction: 1,2-Diacyl-sn-glycerol(16:1(9Z)/20:5(5Z,8Z,11Z,14Z,17Z)) (MNXM1091529) + Phosphatidylethanolamine(16:0/20:5(5Z,8Z,11Z,14Z,17Z)) (MNXM1093853) = Triacylglycerol (16:1(9Z)/20:5(5Z,8Z,11Z,14Z,17Z)/20:5(5Z,8Z,11Z,14Z,17Z)) (MNXM1094210) + 1-hexadecanoyl-sn-glycero-3-phosphoethanolamine (MNXM32511)
Not balanced or not checked.
Compounds:
- 1,2-Diacyl-sn-glycerol(16:1(9Z)/20:5(5Z,8Z,11Z,14Z,17Z)) (MNXM1091529; biggM:12dgr1619Z205n3)
- Phosphatidylethanolamine(16:0/20:5(5Z,8Z,11Z,14Z,17Z)) (MNXM1093853; biggM:pe160205n3)
- Triacylglycerol (16:1(9Z)/20:5(5Z,8Z,11Z,14Z,17Z)/20:5(5Z,8Z,11Z,14Z,17Z)) (MNXM1094210; biggM:tag1619Z205n3205n3)
- 1-hexadecanoyl-sn-glycero-3-phosphoethanolamine (MNXM32511; chebi:73004), C21H44NO7P, charge 0, SMILES CCCCCCCCCCCCCCCC(=O)OC[C@@H](O)COP(=O)([O-])OCC[NH3+]

The same reaction in each source database:
- BiGG PLDAGAT_HDE_EPA_EPA_PE_10_c (Phospholipid: diacylglycerol acyltransferase (16:1(9Z)/20:5(5Z,8Z,11Z,14Z,17Z)/20:5(5Z,8Z,11Z,14Z,17Z))): 1-Acyl-sn-glycero-3-phosphoethanolamine (n-C16:0) + Triacylglycerol (16:1(9Z)/20:5(5Z,8Z,11Z,14Z,17Z)/20:5(5Z,8Z,11Z,14Z,17Z)) = 1,2-Diacyl-sn-glycerol(16:1(9Z)/20:5(5Z,8Z,11Z,14Z,17Z)) + Phosphatidylethanolamine(16:0/20:5(5Z,8Z,11Z,14Z,17Z))
